Organism: Marinobacter sp. ELB17
Source: RegPrecise 3
Regulator type: Transcription factor
Regulation mode: repressor
Size: 2 genes in 2 operons
Method: comparative genomics reconstruction; positions are relative to the first gene's start codon

Regulated operons:
Operon plsC
  Site: GGCGTACACTTGTGCGCC at -46 (score 5.2)
  plsC (MELB17_01980): 1-acyl-sn-glycerol-3-phosphate acyltransferase (EC 2.3.1.51)
Operon Maqu_3149
  Site: AGCTAACATCTGTACGCT at -94 (score 6)
  Maqu_3149 (MELB17_04227): AraC family transcriptional regulator

Regulon: FabR regulon
Biological process: Fatty acid biosynthesis
Effector: Unsaturated acyl-ACP; Unsaturated acyl-CoA
Regulator family: TetR
Regulator locus tag: MELB17_14718
Regulog: FabR - Oceanospirillales/Alteromonadales
